Operon: Cytochrome bd Terminal Oxidase appCBA Inactivation (SMP0002172, PW002240)

Organism: Escherichia coli
Category: Signaling

Summary
The cytochrome bd terminal oxidase is a polycystronic operon comprised of appC, appB and appA. This operon is expressed in response to oxygen deprivation and it is possitively controlled by the product of appR (rpoS). This operon can also be positively controlled by appY and negatively controlled by cAMP and its receptor protein CAP.